ugt2b3 (ZFIN:ZDB-GENE-100402-2)
Organism: Danio rerio
Type: Gene Ontology causal activity model

Annotated activities:
- ugt2b3 has glucuronosyltransferase activity [direct assay: PMID 24728488]